PIP4K2C (phosphatidylinositol-5-phosphate 4-kinase, type II, gamma)
Signalling relations curated in SPIKE. Organism: Homo sapiens.

- Interacts with: BTK [PMID 15046600]; PIP4K2C (Y2H) [PMID 18255255]; PIP4K2C (Y2H) [PMID 18255255]